Organism: Homo sapiens

Regulation collected from pathway and interaction resources:
CDK1 (Cyclin-dependent kinase 1) inhibits [this gene product] [PhosphoSite, REACH, SIGNOR, Sparser; PMID 26440888, 32345711, 32351706, 33105828, 33907180]
BLK (Tyrosine-protein kinase Blk) inhibits [this gene product] [PhosphoSite, SIGNOR, Sparser; PMID 30356214, 31544964, 32516941, 33105828]
PPP6C (Serine/threonine-protein phosphatase 6 catalytic subunit) inhibits [this gene product] [SIGNOR; PMID 32474700]
SYK (Tyrosine-protein kinase SYK) activates [this gene product] [SIGNOR; PMID 36252040]
TRIM41 (E3 ubiquitin-protein ligase TRIM41) activates [this gene product] [SIGNOR; PMID 29760876]
Phosphorylation at Tyr214 by SYK [SIGNOR; PMID 36252040]
Phosphorylation at Tyr215 by BLK [PhosphoSite, SIGNOR, Sparser; PMID 32516941, 33105828, 30356214]; SYK [SIGNOR; PMID 36252040]
Phosphorylation at Ser305 by CDK1 [PhosphoSite, REACH, SIGNOR, Sparser; PMID 32351706, 33105828, 33907180]
Dephosphorylation at Ser435 by PPP6C [SIGNOR; PMID 32474700]

Intercellular roles and location: intracellular, plasma membrane, receptor

Target: CGAS
Identifier: Q8N884
Protein name: Cyclic GMP-AMP synthase